Organism: Francisella tularensis subsp. mediasiatica (strain FSC147)

Member: Glucose-6-phosphate isomerase, gene pgi (FTM_1328), UniProt B2SDF7, EC 5.3.1.9
  alpha-D-glucose 6-phosphate = beta-D-fructose 6-phosphate [RHEA:11816]
  Location: Cytoplasm
  Function: Catalyzes the reversible isomerization of glucose-6-phosphate to fructose-6-phosphate.
  Evidence for the pathway: by sequence model
Member: Triosephosphate isomerase, gene tpiA (FTM_0144), UniProt B2SEZ7, EC 5.3.1.1
  D-glyceraldehyde 3-phosphate = dihydroxyacetone phosphate [RHEA:18585]
  Location: Cytoplasm
  Evidence for the pathway: by sequence model

Pathway: gluconeogenesis (carbohydrate biosynthesis) in Francisella tularensis subsp. mediasiatica (strain FSC147).
